A KEGG ortholog group

## Pathways
* Photosynthesis - antenna proteins (map00196)
* Metabolic pathways (map01100)

## Functional classification
* Photosynthesis proteins > Antenna proteins > Phycobilisome - Cyanobacteria, Red alga [OT] > Phycoerythrin (PE)

Name of this ortholog: bilin biosynthesis protein
KEGG ortholog K05386
Symbol: cpeZ
